Transcription factor: PITX2 (paired like homeodomain 2)
Organism: Homo sapiens
Source: CollecTRI
Content: signed transcription factor to target gene interactions collected from curated and text-mined resources

Activated targets (15):
- CDKN1A (cyclin dependent kinase inhibitor 1A): ExTRI, NTNU curated; PMID 20816801, 23131154
- CXCL6 (C-X-C motif chemokine ligand 6): CytReg; PMID 27520585
- FOXJ1 (forkhead box J1): ExTRI, NTNU curated, Pavlidis2021; PMID 18723525
- HNF1A (HNF1 homeobox A): ExTRI, NTNU curated; PMID 8622679
- KRT16 (keratin 16): GEREDB; PMID 19251162
- KRT17 (keratin 17): GEREDB; PMID 19251162
- LEF1 (lymphoid enhancer binding factor 1): ExTRI, NTNU curated, TRRUST; PMID 15728254, 17785445, 20816801
- LEFTY2 (left-right determination factor 2): GEREDB; PMID 10662647, 18222420
- LHX6 (LIM homeobox 6): ExTRI, TRRUST; PMID 23229549
- MYOD1 (myogenic differentiation 1): ExTRI, GEREDB, SIGNOR; PMID 20978076, 21035439
- NPPA (natriuretic peptide A): ExTRI, GEREDB; PMID 12692125, 15466416
- PRL (prolactin): ExTRI, NTNU curated, TRRUST; PMID 10490637, 12130547, 12223489, 16879162, 17167399, 20978111, 9685346
- RAC1 (Rac family small GTPase 1): GEREDB; PMID 11854422
- RHOA (ras homolog family member A): GEREDB; PMID 11854422
- TRIO (trio Rho guanine nucleotide exchange factor): GEREDB; PMID 11854422

Repressed targets (6):
- GNRH1 (gonadotropin releasing hormone 1): SIGNOR, TRRUST; PMID 19106114
- SP7 (Sp7 transcription factor): GEREDB; PMID 17951577
- TBX1 (T-box transcription factor 1): GEREDB, SIGNOR; PMID 17384148, 20129917
- TBX2 (T-box transcription factor 2): GEREDB; PMID 20129917
- TBX5 (T-box transcription factor 5): GEREDB; PMID 20129917
- TBX6 (T-box transcription factor 6): GEREDB; PMID 20129917

Targets with no sign in the literature, counted as activated by default (121):
- POLR2F (RNA polymerase II, I and III subunit F): ExTRI; PMID 21445270
- FADS2 (fatty acid desaturase 2): ExTRI; PMID 19546342
- TNFRSF8 (TNF receptor superfamily member 8): ExTRI; PMID 12875982, 17965727
- NPR1 (natriuretic peptide receptor 1): ExTRI; PMID 24875793
- TWIST2 (twist family bHLH transcription factor 2): ExTRI; PMID 21109964
- MECP2 (methyl-CpG binding protein 2): ExTRI; PMID 1281517, 19639498, 21445270
- OCA2 (OCA2 melanosomal transmembrane protein): ExTRI; PMID 22234890
- PPIG (peptidylprolyl isomerase G): ExTRI; PMID 8027069
- HINT1 (histidine triad nucleotide binding protein 1): ExTRI; PMID 18644867
- HTR1A (5-hydroxytryptamine receptor 1A): ExTRI; PMID 18639564
- CHEK2 (checkpoint kinase 2): ExTRI; PMID 20462940
- GABRB3 (gamma-aminobutyric acid type A receptor subunit beta3): ExTRI; PMID 22082659
- PRPH2 (peripherin 2): ExTRI; PMID 18927113
- IL6 (interleukin 6): ExTRI; PMID 11996904, 9328832
- IRF5 (interferon regulatory factor 5): ExTRI; PMID 22909381
- GALT (galactose-1-phosphate uridylyltransferase): ExTRI; PMID 17975019
- CYP19A1 (cytochrome P450 family 19 subfamily A member 1): ExTRI; PMID 12700195, 12914527, 14623530
- XBP1 (X-box binding protein 1): ExTRI; PMID 23510626
- APOC2 (apolipoprotein C2): ExTRI; PMID 9651383
- TBX21 (T-box transcription factor 21): ExTRI; PMID 20429676
- CSH1 (chorionic somatomammotropin hormone 1): ExTRI; PMID 8782080
- AHR (aryl hydrocarbon receptor): ExTRI; PMID 23208493
- ARAP1 (ArfGAP with RhoGAP domain, ankyrin repeat and PH domain 1): ExTRI; PMID 24439111
- TNFSF4 (TNF superfamily member 4): ExTRI; PMID 21445270
- AMELX (amelogenin X-linked): ExTRI; PMID 21504905, 23349981
- DLX2 (distal-less homeobox 2): ExTRI, TFactS; PMID 11763998, 11929847, 21504905, 23349981
- LPAR4 (lysophosphatidic acid receptor 4): ExTRI; PMID 18625716
- DYM (dymeclin): ExTRI; PMID 18458156
- IL3 (interleukin 3): ExTRI; PMID 23226269
- SOX17 (SRY-box transcription factor 17): GEREDB; PMID 11203696
- ESR2 (estrogen receptor 2): ExTRI; PMID 19639498
- AHSG (alpha 2-HS glycoprotein): ExTRI; PMID 17889958
- GH1 (growth hormone 1): ExTRI; PMID 12130547, 20978111
- SLC13A3 (solute carrier family 13 member 3): ExTRI, TRRUST; PMID 21873665
- WNT2 (Wnt family member 2): TRRUST; PMID 23250740
- PKD2 (polycystin 2, transient receptor potential cation channel): ExTRI; PMID 20622168
- TKT (transketolase): ExTRI; PMID 11763998
- CYP7A1 (cytochrome P450 family 7 subfamily A member 1): ExTRI; PMID 9013589
- HTRA1 (HtrA serine peptidase 1): ExTRI; PMID 22049084
- MYH9 (myosin heavy chain 9): GEREDB; PMID 14517993
- PLA2G6 (phospholipase A2 group VI): ExTRI; PMID 17613534
- PLOD1 (procollagen-lysine,2-oxoglutarate 5-dioxygenase 1): ExTRI, TRRUST; PMID 11157981, 12692125, 21837767
- LYRM4 (LYR motif containing 4): ExTRI; PMID 21968932
- FGF16 (fibroblast growth factor 16): ExTRI, TRRUST; PMID 24253043
- PRKCH (protein kinase C eta): ExTRI; PMID 22120521
- CRY1 (cryptochrome circadian regulator 1): ExTRI; PMID 21781277
- RGS4 (regulator of G protein signaling 4): ExTRI; PMID 19945517, 20630860
- ABCB1 (ATP binding cassette subfamily B member 1): ExTRI, TRRUST; PMID 23354914
- RSU1 (Ras suppressor protein 1): ExTRI; PMID 1281517
- PNMT (phenylethanolamine N-methyltransferase): ExTRI; PMID 7744747, 8063705
- CETP (cholesteryl ester transfer protein): ExTRI; PMID 8530390
- LHB (luteinizing hormone subunit beta): ExTRI; PMID 19106114
- TYR (tyrosinase): ExTRI; PMID 22259223
- MTTP (microsomal triglyceride transfer protein): ExTRI; PMID 12777384
- G6PC2 (glucose-6-phosphatase catalytic subunit 2): ExTRI; PMID 20622168
- HPGDS (hematopoietic prostaglandin D synthase): ExTRI; PMID 21116117
- ADK (adenosine kinase): ExTRI; PMID 15466416
- MYF5 (myogenic factor 5): ExTRI; PMID 21035439
- F7 (coagulation factor VII): ExTRI; PMID 12871323
- IL10 (interleukin 10): ExTRI; PMID 20865317
- TCF21 (transcription factor 21): GEREDB; PMID 17384148
- GSK3B (glycogen synthase kinase 3 beta): ExTRI; PMID 22859293
- EDNRA (endothelin receptor type A): ExTRI; PMID 22120521
- GAST (gastrin): ExTRI; PMID 22046138
- HNF1B (HNF1 homeobox B): ExTRI; PMID 8622679
- CD82 (CD82 molecule): ExTRI; PMID 16113057
- CD81 (CD81 molecule): ExTRI; PMID 16113057
- TBX20 (T-box transcription factor 20): ExTRI; PMID 22465533
- HTR2A (5-hydroxytryptamine receptor 2A): ExTRI; PMID 7476030
- INHBA (inhibin subunit beta A): ExTRI; PMID 12554780
- MICA (MHC class I polypeptide-related sequence A): ExTRI; PMID 23593449
- CRP (C-reactive protein): ExTRI; PMID 19624831
- STAT4 (signal transducer and activator of transcription 4): ExTRI; PMID 22569826
- PLOD2 (procollagen-lysine,2-oxoglutarate 5-dioxygenase 2): ExTRI; PMID 17982271
- SP1 (Sp1 transcription factor): ExTRI; PMID 18775701
- ST8SIA2 (ST8 alpha-N-acetyl-neuraminide alpha-2,8-sialyltransferase 2): ExTRI; PMID 17126533
- RBP2 (retinol binding protein 2): ExTRI; PMID 8288643
- JAZF1 (JAZF zinc finger 1): ExTRI; PMID 24497837
- S1PR1 (sphingosine-1-phosphate receptor 1): ExTRI; PMID 20702813
- IGF1R (insulin like growth factor 1 receptor): ExTRI; PMID 22495974
- PTX3 (pentraxin 3): ExTRI; PMID 10859489
- HMGN2 (high mobility group nucleosomal binding domain 2): ExTRI; PMID 18045789, 23975681
- GAD1 (glutamate decarboxylase 1): ExTRI; PMID 11517269
- MTR (5-methyltetrahydrofolate-homocysteine methyltransferase): ExTRI; PMID 12875982
- SIGLEC1 (sialic acid binding Ig like lectin 1): ExTRI; PMID 10359698
- GNAQ (G protein subunit alpha q): ExTRI; PMID 9736641
- ALDH5A1 (aldehyde dehydrogenase 5 family member A1): ExTRI; PMID 22082659
- TERT (telomerase reverse transcriptase): ExTRI; PMID 18775701
- RELN (reelin): ExTRI; PMID 17975019
- GPER1 (G protein-coupled estrogen receptor 1): ExTRI; PMID 18625716
- GSC (goosecoid homeobox): GEREDB; PMID 10662647, 11203696
- CCND2 (cyclin D2): ExTRI; PMID 14636578, 20372070
- RGS2 (regulator of G protein signaling 2): ExTRI; PMID 11968023, 21500190, 23587726
- PITX2 (paired like homeodomain 2): ExTRI; PMID 15466416, 15475956, 20816801
- MYLK (myosin light chain kinase): ExTRI; PMID 22015949
- APOC3 (apolipoprotein C3): ExTRI; PMID 1312668, 1639815
- APOA2 (apolipoprotein A2): ExTRI; PMID 1639815
- DACT2 (dishevelled binding antagonist of beta catenin 2): ExTRI; PMID 23349981
- FZD1 (frizzled class receptor 1): ExTRI; PMID 18715140, 20051274
- CASR (calcium sensing receptor): ExTRI; PMID 23864702
- ARG1 (arginase 1): ExTRI; PMID 8175747
- TWF1 (twinfilin actin binding protein 1): ExTRI; PMID 8027069
- APOA1 (apolipoprotein A1): ExTRI; PMID 10866832, 1321332, 7896852, 8175747
- PRKCG (protein kinase C gamma): ExTRI; PMID 22120521
- TLX1 (T cell leukemia homeobox 1): ExTRI; PMID 24548444
- FSHB (follicle stimulating hormone subunit beta): ExTRI, GEREDB, NTNU curated, TFactS, TRRUST; PMID 12554780, 18022758, 18339718
- NR1H2 (nuclear receptor subfamily 1 group H member 2): ExTRI; PMID 19292929
- SPMAP2 (sperm microtubule associated protein 2): ExTRI; PMID 14607274, 20622168
- POU1F1 (POU class 1 homeobox 1): ExTRI; PMID 12130547, 16879162, 20978111
- WNT5A (Wnt family member 5A): ExTRI, TRRUST; PMID 23250740
- ADIPOQ (adiponectin, C1Q and collagen domain containing): ExTRI; PMID 19074982
- CHI3L1 (chitinase 3 like 1): ExTRI; PMID 19106306
- GSTP1 (glutathione S-transferase pi 1): ExTRI; PMID 21116117
- MAP2K4 (mitogen-activated protein kinase kinase 4): ExTRI; PMID 21518142
- CCNA1 (cyclin A1): ExTRI; PMID 24002705
- THBS2 (thrombospondin 2): ExTRI; PMID 17220228
- NOX1 (NADPH oxidase 1): ExTRI; PMID 22120521
- CD9 (CD9 molecule): ExTRI; PMID 16113057
- APOB (apolipoprotein B): ExTRI; PMID 1639815
- LIPC (lipase C, hepatic type): ExTRI; PMID 16603721
- TNFAIP3 (TNF alpha induced protein 3): ExTRI; PMID 20822710
